Caption: Schematic overview of glycolysis and the fates of pyruvate in Streptococcus pneumoniae D39 (serotype 2). In this study, we provide genetic evidence that the pyruvate dehydrogenase complex (PDHC) is a functional pathway for the production of acetyl-CoA under aerobic conditions, consistent with previous findings in the TIGR4 strain (), and that pyruvate formate lyase (PFL) is the major pathway for acetyl-CoA synthesis under anaerobic conditions. Note that acetate kinase (AckA) and phosphate acetyltransferase (Pta) are reversible enzymes and are represented here with double-headed arrows ().
Paper: Biological and Chemical Adaptation to Endogenous Hydrogen Peroxide Production in Streptococcus pneumoniae D39. John P. Lisher, et al. mSphere. 2017 Jan-Feb;2(1):e00291-16. PMC5214746, FIG 1
Pathway figure: Schematic overview of glycolysis and the fates of pyruvate in Streptococcus pneumoniae D39 (serotype 2)
